Organism: Homo sapiens
Source: miRTarBase
Content: experimentally tested microRNA to target interactions; genes are those of the organism named

Weak evidence from HITS-CLIP, PMID 19536157 (3):
- TRABD2A (TraB domain containing 2A)
- GPR155 (G protein-coupled receptor 155)
- PYGO2 (pygopus family PHD finger 2)

Weak evidence from HITS-CLIP, PMID 23313552 (6):
- ASXL2 (ASXL transcriptional regulator 2)
- NEGR1 (neuronal growth regulator 1)
- RNF115 (ring finger protein 115)
- SERPINH1 (serpin family H member 1)
- SGPL1 (sphingosine-1-phosphate lyase 1)
- TES (testin LIM domain protein)

Weak evidence from HITS-CLIP, PMID 23824327 (10):
ALDH1A2, HECTD1, LINC02908, PCDHA6, RBMXL1, SIGLEC14, SLC38A7, TBC1D19, TXNRD3, ZFP14

Weak evidence from HITS-CLIP, PMID 24906430 (1):
MAPK10

Weak evidence from HITS-CLIP, PMID 27418678 (1):
GRIK2

Weak evidence from HITS-CLIP, PMID 28735896 (1):
- THRB (thyroid hormone receptor beta)

Weak evidence from PAR-CLIP, PMID 20371350 (11):
- ALKBH5 (alkB homolog 5, RNA demethylase)
- ANP32E (acidic nuclear phosphoprotein 32 family member E)
- ATXN3 (ataxin 3)
- EIF2S3 (eukaryotic translation initiation factor 2 subunit gamma)
- FANCF (FA complementation group F)
- RAPGEF2 (Rap guanine nucleotide exchange factor 2)
- RPL18A (ribosomal protein L18a)
- SLC16A1 (solute carrier family 16 member 1)
- SNTB2 (syntrophin beta 2)
- TNFRSF10A (TNF receptor superfamily member 10a)
- ZFP28 (ZFP28 zinc finger protein)

Weak evidence from PAR-CLIP, PMID 21572407 (7):
SYAP1, DUSP1, MIGA1, ATP13A3, SRSF10, UBL3, HOXA9

Weak evidence from PAR-CLIP, PMID 22012620 (4):
GTF2A1, MRTFB, YWHAE, NXT2

Weak evidence from PAR-CLIP, PMID 22100165 (2):
BAG2, PGLS

Weak evidence from PAR-CLIP, PMID 23446348 (8):
CERS2, EMP1, GHITM, PAQR3, SCIN, TNRC6A, TXNIP, ZNF703

Weak evidence from PAR-CLIP, PMID 23592263 (12):
- AGO2 (argonaute RISC catalytic component 2)
- ID3 (inhibitor of DNA binding 3)
- LCOR (ligand dependent nuclear receptor corepressor)
- MDFIC (MyoD family inhibitor domain containing)
- MKLN1 (muskelin 1)
- NAA25 (N-alpha-acetyltransferase 25, NatB auxiliary subunit)
- PCNA (proliferating cell nuclear antigen)
- PRRC2B (proline rich coiled-coil 2B)
- SKI (SKI proto-oncogene)
- SMIM13 (small integral membrane protein 13)
- SUCO (SUN domain containing ossification factor)
- TMED7 (transmembrane p24 trafficking protein 7)

Weak evidence from PAR-CLIP, PMID 24398324 (1):
- SMARCAD1 (SNF2 related chromatin remodeling ATPase with DExD box 1)

Weak evidence from PAR-CLIP, PMID 26701625 (2):
ACACA, CDCP1

Weak evidence from PAR-CLIP, PMID 27292025 (3):
- GEN1 (GEN1 structure-specific endonuclease)
- RAB5C (RAB5C, member RAS oncogene family)
- TCAIM (T cell activation inhibitor, mitochondrial)

microRNA: hsa-miR-5002-5p
